One subsystem of Cardiac mitochondrion model, a genome-scale metabolic model of Homo sapiens: 10 reactions.
The model file names no subsystems; reactions are grouped by the subsystem or pathway that their identifiers have in BiGG, VMH, KEGG or MetaCyc, so a group may be only a fragment of its pathway.

1. Malate dehydrogenase, EC 1.1.1.299, 1.1.1.37
   mal-L(c) + NAD+ <=> H+ + NADH + Oxaloacetate  (cytosol)

2. Succinate dehydrogenase, EC 1.3.5.1
   FAD + Succinate <=> FADH2 + Fumarate  (mitochondrion)

3. Fumarase  mitochondrial, EC 4.2.1.2
   Fumarate + H2O <=> mal-L(m)  (mitochondrion)

4. Malate dehydrogenase  mitochondrial, EC 1.1.1.299, 1.1.1.37
   mal-L(m) + NAD+ <=> H+ + NADH + Oxaloacetate  (mitochondrion)

5. Citrate synthase, EC 2.3.3.1, 2.3.3.16, 2.3.3.3
   Acetyl-CoA + H2O + Oxaloacetate => Citrate + CoA + H+  (mitochondrion)

6. Aconitate hydratase, EC 4.2.1.3
   Citrate <=> Isocitrate  (mitochondrion)

7. Isocitrate dehydrogenase  NAD, EC 1.1.1.286, 1.1.1.41
   Isocitrate + NAD+ => 2-Oxoglutarate + CO2 + NADH  (mitochondrion)

8. 2-oxoglutarate dehydrogenase, EC 1.2.1.52, 1.2.4.2, 1.8.1.4
   2-Oxoglutarate + CoA + NAD+ => CO2 + NADH + Succinyl-CoA  (mitochondrion)

9. Succinyl-CoA ligase (GDP-forming), EC 6.2.1.4
   CoA + GTP C10H12N5O14P3 + Succinate <=> GDP C10H12N5O11P2 + Phosphate + Succinyl-CoA  (mitochondrion)

10. Isocitrate dehydrogenase  NADP, EC 1.1.1.42
   Isocitrate + NADP+ => 2-Oxoglutarate + CO2 + NADPH  (mitochondrion)

Subsystem: Citric Acid Cycle